superpathway of polyamine biosynthesis II

Organism: Arabidopsis thaliana
Source: AraCyc 15.0

Identifier: POLYAMINSYN3-PWY
Synonyms: polyamn
Pathway class: Amine and Polyamine Biosynthesis
Sub-pathways: putrescine biosynthesis III
Linked pathways: S-methyl-5'-thioadenosine -> S-methyl-5'-thioadenosine degradation I -> S-methyl-5'-thioadenosine degradation II
Evidence: experimental
References: PMID 12435743

Summary:
The polyamines (the most common of which are putrescine, spermidine, and spermine) are a group of positively charged organic polycations that are involved in many biological processes, including binding to nucleic acids, stabilizing membranes, and stimulating several enzymes [PMID 3157043, 4873311, 1409623, 2185470]. While it is clear that polyamines are essential for normal cell growth, we still do not fully understand their specific molecular functions in vivo [PMID 3157043]. putrescine and spermidine are found in all life forms, and spermine is found mostly in eukaryotes.

In plants, the biosynthesis of polyamines proceeds through N-carbamoylputrescine. The enzyme involved in reaction from N-carbamoylputrescine to putrescine has recently been described [PMID 12435743].

Reactions in order:
1. spermidine + S-adenosyl 3-(methylthio)propylamine => H+ + spermine + S-methyl-5'-thioadenosine (EC 2.5.1.22; SPERMINE-SYNTHASE-RXN)
   enzyme: spermine synthase, encoded by SPDS3 (AT5G53120.6); evidence: experimental, PMID 12220656
   enzyme: spermine synthase, encoded by ACL5 (AT5G19530.1); evidence: experimental, PMID 10944107
[putrescine biosynthesis III]
2. H+ + L-ornithine => CO2 + putrescine (EC 4.1.1.17; ORNDECARBOX-RXN)
   no enzyme is linked to this step in the database

Genes (2): SPDS3, ACL5
